# C5x-C8y:*-*:C2x+C2x+O5x-C8x+C8x+O1a; C5x-C8y:*-*:C2x+C2y+O5x-C8x+C8y+O1a
KEGG reaction class RC01360 (atom-type changes at the reaction centre, the different atoms and the matched atoms)

Substrate-product pairs
  Benzene-1,2,4-triol / 2-Hydroxy-1,4-benzoquinone
  Dihydroechinofuran / Dihydroshikonofuran

Reactions
  2-Hydroxy-1,4-benzoquinone + NADH + H+ <=> Benzene-1,2,4-triol + NAD+ (R05399)
  Benzene-1,2,4-triol <=> 2-Hydroxy-1,4-benzoquinone (R06853)
  Dihydroshikonofuran <=> Dihydroechinofuran (R09046)

Pathways
  Ubiquinone and other terpenoid-quinone biosynthesis (rn00130)
  Chlorocyclohexane and chlorobenzene degradation (rn00361)
  Aminobenzoate degradation (rn00627)
  Metabolic pathways (rn01100)
  Microbial metabolism in diverse environments (rn01120)

Orthologs
  2-hydroxy-1,4-benzoquinone reductase [EC:1.6.5.7] (K23529)
